solute carrier family 8 (sodium/calcium exchanger)
KEGG ortholog K05849
Symbol: SLC8A, NCX

[Pathways]
* Calcium signaling pathway (map04020)
* cGMP-PKG signaling pathway (map04022)
* Cardiac muscle contraction (map04260)
* Adrenergic signaling in cardiomyocytes (map04261)
* Apelin signaling pathway (map04371)
* Olfactory transduction (map04740)
* Endocrine and other factor-regulated calcium reabsorption (map04961)
* Protein digestion and absorption (map04974)
* Mineral absorption (map04978)
* Hypertrophic cardiomyopathy (map05410)
* Arrhythmogenic right ventricular cardiomyopathy (map05412)
* Dilated cardiomyopathy (map05414)

[Functional classification]
* KEGG Orthology (KO) > Brite Hierarchies > Protein families: signaling and cellular processes > Transporters
* KEGG Orthology (KO) > Brite Hierarchies > Protein families: signaling and cellular processes > Glycosaminoglycan binding proteins
* Transporters > Solute carrier family (SLC) > SLC8: Na+/Ca2+ exchanger
* Glycosaminoglycan binding proteins > Heparan sulfate / Heparin > Others

[Genes in model organisms]
* Homo sapiens (human): SLC8A2, SLC8A1, SLC8A3
* Mus musculus (house mouse): Slc8a2, Slc8a3, Slc8a1
* Drosophila melanogaster (fruit fly): Calx
* Caenorhabditis elegans (nematode): ncx-2, ncx-1
* Rattus norvegicus (rat): Slc8a2, Slc8a3, Slc8a1
* Danio rerio (zebrafish): slc8a1a, slc8a4b, slc8a3, slc8a2b, slc8a4a, slc8a2a, slc8a1b

[Cross-references]
* GO: 0005432
* TC: 2.A.19.3

[References]
* Komuro I et al. Molecular cloning and characterization of the human cardiac Na+/Ca2+ exchanger cDNA. Proc Natl Acad Sci U S A 89:4769-73 (1992) PMID:1374913
